A compound

[Properties]
- Formula: C12H14NO5S. Na
- Exact mass: 307.0490
- Mol weight: 307.30

The compound described above: Faropenem sodium
KEGG compound C13310
Also called: SUN 5555; Fropenum sodium

[Cross-references]
- CAS: 122547-49-3
- PubChem: 586054
- ChEBI: 31591
- NIKKAJI: J410.815I
